Pathway figure: Unusual Secondary Metabolites from the Mangrove Ecosystems: Structures, Bioactivities, Chemical, and Bio-Syntheses
Paper: Unusual Secondary Metabolites from the Mangrove Ecosystems: Structures, Bioactivities, Chemical, and Bio-Syntheses. Meng-Jun Wu, et al. Mar Drugs. 2022 Aug;20(8):535. PMC9410182, S6

Caption: Proposed biosynthetic pathway for compounds 46–49 [].
